# PS-6
KEGG compound C17371
Also called: Antibiotic PS 6

[Properties]
Formula: C14H20N2O4S
Exact mass: 312.1144
Mol weight: 312.3846

[Cross-references]
CAS: 72615-19-1
PubChem: 96023724
ChEBI: 81038
KNApSAcK: C00018303
NIKKAJI: J135.697F
